# CBR4-HSD17B8 (3-oxoacyl-[acyl-carrier-protein] reductase, Q8N4T8, Q92506), Homo sapiens

Lipid metabolism enzyme curated in SwissLipids (SLC:000000059). Curated reactions: 1.

1. NADP(+) + a (3R)-hydroxyacyl-[ACP] <= a 3-oxoacyl-[ACP] + H(+) + NADPH (RHEA:17399)